Folic Acid (part 16 of 43)
Mus musculus, Comparative Toxicogenomics Database, MeSH D005492

- [1,2-Dimethylhydrazine co-treated with Folic Acid] results in decreased expression of GLT8D1 mRNA (PMID 22206623)
- [Methionine deficiency co-treated with Choline deficiency co-treated with Folic Acid deficiency] results in decreased methylation of GLT8D1 gene (PMID 20938992)
- [1,2-Dimethylhydrazine co-treated with Folic Acid] results in decreased expression of GLTP mRNA (PMID 22206623)
- [Methionine deficiency co-treated with Choline deficiency co-treated with Folic Acid deficiency] results in increased expression of GLTP mRNA (PMID 20938992)
- [1,2-Dimethylhydrazine co-treated with Folic Acid] results in decreased expression of GLUD1 mRNA (PMID 22206623)
- [Methionine deficiency co-treated with Choline deficiency co-treated with Folic Acid deficiency] results in decreased methylation of GLUL gene (PMID 20938992)
- [1,2-Dimethylhydrazine co-treated with Folic Acid] results in decreased expression of GLYR1 mRNA (PMID 22206623)
- [Methionine deficiency co-treated with Choline deficiency co-treated with Folic Acid deficiency] results in decreased methylation of GM2A gene (PMID 20938992)
- [1,2-Dimethylhydrazine co-treated with Folic Acid] results in decreased expression of GMCL1 mRNA (PMID 22206623)
- Folic Acid inhibits the reaction [1,2-Dimethylhydrazine results in decreased expression of GMFB mRNA] (PMID 22206623)
- Folic Acid inhibits the reaction [1,2-Dimethylhydrazine results in increased expression of GMFG mRNA] (PMID 22206623)
- [1,2-Dimethylhydrazine co-treated with Folic Acid] results in decreased expression of GMPPA mRNA (PMID 22206623)
- [1,2-Dimethylhydrazine co-treated with Folic Acid] results in decreased expression of GMPPB mRNA (PMID 22206623)
- [1,2-Dimethylhydrazine co-treated with Folic Acid] results in decreased expression of GNA11 mRNA (PMID 22206623)
- [1,2-Dimethylhydrazine co-treated with Folic Acid] results in decreased expression of GNA14 mRNA (PMID 22206623)
- [Methionine co-treated with Choline co-treated with Folic Acid co-treated with Betaine co-treated with Vitamin B 12 co-treated with Zinc co-treated with Phenobarbital] results in increased expression of GNA14 mRNA (PMID 33549593)
- [Methionine deficiency co-treated with Choline deficiency co-treated with Folic Acid deficiency] results in increased methylation of GNA14 gene (PMID 20938992)
- Folic Acid inhibits the reaction [1,2-Dimethylhydrazine results in increased expression of GNAI2 mRNA] (PMID 22206623)
- [1,2-Dimethylhydrazine co-treated with Folic Acid] results in decreased expression of GNAI3 mRNA (PMID 22206623)
- [1,2-Dimethylhydrazine co-treated with Folic Acid] results in decreased expression of GNAQ mRNA (PMID 22206623)
- [1,2-Dimethylhydrazine co-treated with Folic Acid] results in increased expression of GNAS mRNA (PMID 22206623)
- [Folic Acid co-treated with sodium arsenite] results in increased methylation of GNAS mRNA (PMID 22959928)
- Folic Acid inhibits the reaction [1,2-Dimethylhydrazine results in increased expression of GNB1 mRNA] (PMID 22206623)
- [1,2-Dimethylhydrazine co-treated with Folic Acid] results in decreased expression of GNB1L mRNA (PMID 22206623)
- [Methionine deficiency co-treated with Choline deficiency co-treated with Folic Acid deficiency] results in decreased methylation of GNB2 gene (PMID 20938992)
- [Methionine deficiency co-treated with Choline deficiency co-treated with Folic Acid deficiency] results in decreased expression of GNE mRNA (PMID 20938992)
- [1,2-Dimethylhydrazine co-treated with Folic Acid] results in decreased expression of GNG10 mRNA (PMID 22206623)
- [1,2-Dimethylhydrazine co-treated with Folic Acid] results in decreased expression of GNG12 mRNA (PMID 22206623)
- [1,2-Dimethylhydrazine co-treated with Folic Acid] results in increased expression of GNG2 mRNA (PMID 22206623)
- [Methionine deficiency co-treated with Choline deficiency co-treated with Folic Acid deficiency] results in increased expression of GNG2 mRNA (PMID 20938992)
- [1,2-Dimethylhydrazine co-treated with Folic Acid] results in increased expression of GNG3 mRNA (PMID 22206623)
- [1,2-Dimethylhydrazine co-treated with Folic Acid] results in decreased expression of GNG5 mRNA (PMID 22206623)
- [Methionine deficiency co-treated with Choline deficiency co-treated with Folic Acid deficiency] results in decreased methylation of GNG7 gene (PMID 20938992)
- [Methionine deficiency co-treated with Choline deficiency co-treated with Folic Acid deficiency] results in increased expression of GNGT2 mRNA (PMID 20938992)
- Folic Acid inhibits the reaction [1,2-Dimethylhydrazine results in increased expression of GNL1 mRNA] (PMID 22206623)
- Folic Acid inhibits the reaction [1,2-Dimethylhydrazine results in increased expression of GNL2 mRNA] (PMID 22206623)
- [1,2-Dimethylhydrazine co-treated with Folic Acid] results in decreased expression of GNPAT mRNA (PMID 22206623)
- [1,2-Dimethylhydrazine co-treated with Folic Acid] results in decreased expression of GNPNAT1 mRNA (PMID 22206623)
- [1,2-Dimethylhydrazine co-treated with Folic Acid] results in decreased expression of GNPTG mRNA (PMID 22206623)
- [1,2-Dimethylhydrazine co-treated with Folic Acid] results in decreased expression of GOLGA2 mRNA (PMID 22206623)
- [1,2-Dimethylhydrazine co-treated with Folic Acid] results in decreased expression of GOLGA7 mRNA (PMID 22206623)
- [1,2-Dimethylhydrazine co-treated with Folic Acid] results in increased expression of GOLIM4 mRNA (PMID 22206623)
- [1,2-Dimethylhydrazine co-treated with Folic Acid] results in decreased expression of GOLM1 mRNA (PMID 22206623)
- [Methionine deficiency co-treated with Choline deficiency co-treated with Folic Acid deficiency] results in increased expression of GOLM1 mRNA (PMID 20938992)
- [1,2-Dimethylhydrazine co-treated with Folic Acid] results in increased expression of GOLM2 mRNA (PMID 22206623)
- [1,2-Dimethylhydrazine co-treated with Folic Acid] results in decreased expression of GOLPH3 mRNA (PMID 22206623)
- [Methionine deficiency co-treated with Choline deficiency co-treated with Folic Acid deficiency] results in decreased methylation of GOLPH3 gene (PMID 20938992)
- [1,2-Dimethylhydrazine co-treated with Folic Acid] results in decreased expression of GOLT1B mRNA (PMID 22206623)
- [Methionine deficiency co-treated with Choline deficiency co-treated with Folic Acid deficiency] results in increased expression of GOLT1B mRNA (PMID 20938992)
- [1,2-Dimethylhydrazine co-treated with Folic Acid] results in decreased expression of GON7 mRNA (PMID 22206623)
- [1,2-Dimethylhydrazine co-treated with Folic Acid] results in decreased expression of GOPC mRNA (PMID 22206623)
- [1,2-Dimethylhydrazine co-treated with Folic Acid] results in decreased expression of GORAB mRNA (PMID 22206623)
- [Methionine deficiency co-treated with Choline deficiency co-treated with Folic Acid deficiency] results in decreased expression of GORASP1 mRNA (PMID 20938992)
- Folic Acid inhibits the reaction [1,2-Dimethylhydrazine results in increased expression of GORASP2 mRNA] (PMID 22206623)
- [1,2-Dimethylhydrazine co-treated with Folic Acid] results in decreased expression of GOT2 mRNA (PMID 22206623)
- [1,2-Dimethylhydrazine co-treated with Folic Acid] results in increased expression of GPALPP1 mRNA (PMID 22206623)
- [Methionine deficiency co-treated with Choline deficiency co-treated with Folic Acid deficiency] results in increased methylation of GPAM gene (PMID 20938992)
- [Methionine deficiency co-treated with Choline deficiency co-treated with Folic Acid deficiency] results in decreased methylation of GPATCH3 gene (PMID 20938992)
- Folic Acid inhibits the reaction [1,2-Dimethylhydrazine results in decreased expression of GPATCH8 mRNA] (PMID 22206623)
- Folic Acid inhibits the reaction [1,2-Dimethylhydrazine results in decreased expression of GPBP1 mRNA] (PMID 22206623)
- [Methionine deficiency co-treated with Choline deficiency co-treated with Folic Acid deficiency] results in decreased methylation of GPBP1L1 gene (PMID 20938992)
- [Choline deficiency co-treated with Folic Acid deficiency co-treated with Methionine deficiency] results in increased expression of GPC1 mRNA (PMID 29127188)
- [Methionine deficiency co-treated with Choline deficiency co-treated with Folic Acid deficiency] results in increased expression of GPC1 mRNA (PMID 20938992)
- [Methionine co-treated with Choline co-treated with Folic Acid co-treated with Betaine co-treated with Vitamin B 12 co-treated with Zinc] results in decreased expression of GPCPD1 mRNA (PMID 33549593)
- [1,2-Dimethylhydrazine co-treated with Folic Acid] results in decreased expression of GPD2 mRNA (PMID 22206623)
- Folic Acid inhibits the reaction [1,2-Dimethylhydrazine results in decreased expression of GPKOW mRNA] (PMID 22206623)
- [Methionine deficiency co-treated with Choline deficiency co-treated with Folic Acid deficiency] results in increased expression of GPM6B mRNA (PMID 20938992)
- Folic Acid inhibits the reaction [1,2-Dimethylhydrazine results in increased expression of GPN2 mRNA] (PMID 22206623)
- [Methionine deficiency co-treated with Choline deficiency co-treated with Folic Acid deficiency] results in increased expression of GPNMB mRNA (PMID 20938992)
- [1,2-Dimethylhydrazine co-treated with Folic Acid] results in decreased expression of GPR107 mRNA (PMID 22206623)
- Folic Acid inhibits the reaction [1,2-Dimethylhydrazine results in increased expression of GPR108 mRNA] (PMID 22206623)
- [1,2-Dimethylhydrazine co-treated with Folic Acid] results in increased expression of GPR137 mRNA (PMID 22206623)
- [Methionine deficiency co-treated with Choline deficiency co-treated with Folic Acid deficiency] results in increased expression of GPR137B mRNA (PMID 20938992)
- Folic Acid inhibits the reaction [1,2-Dimethylhydrazine results in decreased expression of GPR146 mRNA] (PMID 22206623)
- [Methionine deficiency co-treated with Choline deficiency co-treated with Folic Acid deficiency] results in increased methylation of GPR155 gene (PMID 20938992)
- [Methionine deficiency co-treated with Choline deficiency co-treated with Folic Acid deficiency] results in increased expression of GPR160 mRNA (PMID 20938992)
- Folic Acid inhibits the reaction [1,2-Dimethylhydrazine results in decreased expression of GPR162 mRNA] (PMID 22206623)
- [Methionine deficiency co-treated with Choline deficiency co-treated with Folic Acid deficiency] results in increased expression of GPR176 mRNA (PMID 20938992)
- [Methionine deficiency co-treated with Choline deficiency co-treated with Folic Acid deficiency] results in decreased methylation of GPR180 gene (PMID 20938992)
- [Methionine deficiency co-treated with Choline deficiency co-treated with Folic Acid deficiency] results in decreased methylation of GPR50 gene (PMID 20938992)
- [Methionine deficiency co-treated with Choline deficiency co-treated with Folic Acid deficiency] results in decreased methylation of GPR6 gene (PMID 20938992)
- [Methionine deficiency co-treated with Choline deficiency co-treated with Folic Acid deficiency] results in increased expression of GPR65 mRNA (PMID 20938992)
- [Methionine deficiency co-treated with Choline deficiency co-treated with Folic Acid deficiency] results in increased expression of GPR84 mRNA (PMID 20938992)
- [1,2-Dimethylhydrazine co-treated with Folic Acid] results in increased expression of GPRASP1 mRNA (PMID 22206623)
- [1,2-Dimethylhydrazine co-treated with Folic Acid] results in increased expression of GPRASP2 mRNA (PMID 22206623)
- [1,2-Dimethylhydrazine co-treated with Folic Acid] results in decreased expression of GPRC5B mRNA (PMID 22206623)
- [1,2-Dimethylhydrazine co-treated with Folic Acid] results in decreased expression of GPSM2 mRNA (PMID 22206623)
- [1,2-Dimethylhydrazine co-treated with Folic Acid] results in increased expression of GPSM3 mRNA (PMID 22206623)
- [Methionine deficiency co-treated with Choline deficiency co-treated with Folic Acid deficiency] results in increased expression of GPSM3 mRNA (PMID 20938992)
- [Methionine deficiency co-treated with Choline deficiency co-treated with Folic Acid deficiency] results in increased methylation of GPT gene (PMID 20938992)
- [1,2-Dimethylhydrazine co-treated with Folic Acid] results in decreased expression of GPT2 mRNA (PMID 22206623)
- [1,2-Dimethylhydrazine co-treated with Folic Acid] results in decreased expression of GPX1 mRNA (PMID 22206623)
- Folic Acid inhibits the reaction [1,2-Dimethylhydrazine results in increased expression of GPX2 mRNA] (PMID 22206623)
- [Methionine deficiency co-treated with Choline deficiency co-treated with Folic Acid deficiency] results in increased expression of GPX2 mRNA (PMID 20938992)
- Folic Acid inhibits the reaction [1,2-Dimethylhydrazine results in increased expression of GPX3 mRNA] (PMID 22206623)
- [Methionine deficiency co-treated with Choline deficiency co-treated with Folic Acid deficiency] results in decreased methylation of and results in increased expression of GPX3 (PMID 20938992)
- [Methionine deficiency co-treated with Choline deficiency co-treated with Folic Acid deficiency] results in decreased methylation of GPX3 gene (PMID 20938992)
- [Methionine deficiency co-treated with Choline deficiency co-treated with Folic Acid deficiency] results in increased expression of GPX3 mRNA (PMID 20938992)
- [1,2-Dimethylhydrazine co-treated with Folic Acid] results in decreased expression of GPX4 mRNA (PMID 22206623)
- [Methionine deficiency co-treated with Choline deficiency co-treated with Folic Acid deficiency] results in increased methylation of GPX4 gene (PMID 20938992)
- [Methionine deficiency co-treated with Choline deficiency co-treated with Folic Acid deficiency] results in increased expression of GPX6 mRNA (PMID 20938992)
- Folic Acid inhibits the reaction [1,2-Dimethylhydrazine results in increased expression of GRAMD1A mRNA] (PMID 22206623)
- [Methionine deficiency co-treated with Choline deficiency co-treated with Folic Acid deficiency] results in increased expression of GRAMD1B mRNA (PMID 20938992)
- [1,2-Dimethylhydrazine co-treated with Folic Acid] results in decreased expression of GRAMD2B mRNA (PMID 22206623)
- [Folic Acid co-treated with sodium arsenite] results in increased methylation of GRB10 mRNA (PMID 22959928)
- [Methionine deficiency co-treated with Choline deficiency co-treated with Folic Acid deficiency] results in decreased methylation of and results in increased expression of GRB10 (PMID 20938992)
- [Methionine deficiency co-treated with Choline deficiency co-treated with Folic Acid deficiency] results in decreased methylation of GRB10 gene (PMID 20938992)
- [Methionine deficiency co-treated with Choline deficiency co-treated with Folic Acid deficiency] results in increased expression of GRB10 mRNA (PMID 20938992)
- [1,2-Dimethylhydrazine co-treated with Folic Acid] results in decreased expression of GRB2 mRNA (PMID 22206623)
- [1,2-Dimethylhydrazine co-treated with Folic Acid] results in decreased expression of GRB7 mRNA (PMID 22206623)
- [1,2-Dimethylhydrazine co-treated with Folic Acid] results in decreased expression of GRCC10 mRNA (PMID 22206623)
- [Methionine deficiency co-treated with Choline deficiency co-treated with Folic Acid deficiency] results in increased expression of GRHL1 mRNA (PMID 20938992)
- [1,2-Dimethylhydrazine co-treated with Folic Acid] results in decreased expression of GRHPR mRNA (PMID 22206623)
- [Methionine deficiency co-treated with Choline deficiency co-treated with Folic Acid deficiency] results in increased expression of GRIA3 mRNA (PMID 20938992)
- [Methionine deficiency co-treated with Choline deficiency co-treated with Folic Acid deficiency] results in decreased expression of GRID1 mRNA (PMID 20938992)
- [Methionine deficiency co-treated with Choline deficiency co-treated with Folic Acid deficiency] results in increased methylation of GRID2IP gene (PMID 20938992)
- [Methionine deficiency co-treated with Choline deficiency co-treated with Folic Acid deficiency] results in decreased methylation of GRIK3 gene (PMID 20938992)
- [Methionine deficiency co-treated with Choline deficiency co-treated with Folic Acid deficiency] results in increased methylation of GRIK4 gene (PMID 20938992)
- [Methionine deficiency co-treated with Choline deficiency co-treated with Folic Acid deficiency] results in decreased methylation of GRIK5 gene (PMID 20938992)
- [Methionine deficiency co-treated with Choline deficiency co-treated with Folic Acid deficiency] results in increased methylation of GRIN1 gene (PMID 20938992)
- [Methionine deficiency co-treated with Choline deficiency co-treated with Folic Acid deficiency] results in increased methylation of GRIN2C gene (PMID 20938992)
- [Methionine deficiency co-treated with Choline deficiency co-treated with Folic Acid deficiency] results in decreased methylation of GRIN3A gene (PMID 20938992)
- [1,2-Dimethylhydrazine co-treated with Folic Acid] results in decreased expression of GRINA mRNA (PMID 22206623)
- [Methionine deficiency co-treated with Choline deficiency co-treated with Folic Acid deficiency] results in increased methylation of GRIP1 gene (PMID 20938992)
- [Methionine deficiency co-treated with Choline deficiency co-treated with Folic Acid deficiency] results in decreased expression of GRIPAP1 mRNA (PMID 20938992)
- [1,2-Dimethylhydrazine co-treated with Folic Acid] results in increased expression of GRK2 mRNA (PMID 22206623)
- [Methionine deficiency co-treated with Choline deficiency co-treated with Folic Acid deficiency] results in increased expression of GRK5 mRNA (PMID 20938992)
- Folic Acid inhibits the reaction [1,2-Dimethylhydrazine results in increased expression of GRK6 mRNA] (PMID 22206623)
- [Methionine deficiency co-treated with Choline deficiency co-treated with Folic Acid deficiency] results in increased methylation of GRK6 gene (PMID 20938992)
- [Methionine deficiency co-treated with Choline deficiency co-treated with Folic Acid deficiency] results in increased methylation of GRM4 gene (PMID 20938992)
- Folic Acid inhibits the reaction [1,2-Dimethylhydrazine results in increased expression of GRN mRNA] (PMID 22206623)
- [1,2-Dimethylhydrazine co-treated with Folic Acid] results in decreased expression of GRPEL1 mRNA (PMID 22206623)
- [1,2-Dimethylhydrazine co-treated with Folic Acid] results in decreased expression of GRSF1 mRNA (PMID 22206623)
- [1,2-Dimethylhydrazine co-treated with Folic Acid] results in decreased expression of GRTP1 mRNA (PMID 22206623)
- [Methionine deficiency co-treated with Choline deficiency co-treated with Folic Acid deficiency] results in decreased methylation of GRTP1 gene (PMID 20938992)
- Folic Acid inhibits the reaction [1,2-Dimethylhydrazine results in increased expression of GRWD1 mRNA] (PMID 22206623)
- [1,2-Dimethylhydrazine co-treated with Folic Acid] results in decreased expression of GSDMC mRNA (PMID 22206623)
- [1,2-Dimethylhydrazine co-treated with Folic Acid] results in decreased expression of GSDMC3 mRNA (PMID 22206623)
- [1,2-Dimethylhydrazine co-treated with Folic Acid] results in decreased expression of GSDMD mRNA (PMID 22206623)
- [1,2-Dimethylhydrazine co-treated with Folic Acid] results in decreased expression of GSDME mRNA (PMID 22206623)
- [Methionine deficiency co-treated with Choline deficiency co-treated with Folic Acid deficiency] results in increased expression of GSDME mRNA (PMID 20938992)
- [Methionine deficiency co-treated with Choline deficiency co-treated with Folic Acid deficiency] results in increased methylation of GSE1 gene (PMID 20938992)
- [1,2-Dimethylhydrazine co-treated with Folic Acid] results in increased expression of GSK3A mRNA (PMID 22206623)
- [Methionine deficiency co-treated with Choline deficiency co-treated with Folic Acid deficiency] results in decreased methylation of GSK3B gene (PMID 20938992)
- [1,2-Dimethylhydrazine co-treated with Folic Acid] results in decreased expression of GSN mRNA (PMID 22206623)
- [1,2-Dimethylhydrazine co-treated with Folic Acid] results in decreased expression of GSPT1 mRNA (PMID 22206623)
- [Methionine deficiency co-treated with Choline deficiency co-treated with Folic Acid deficiency] results in increased expression of GSPT2 mRNA (PMID 20938992)
- [1,2-Dimethylhydrazine co-treated with Folic Acid] results in decreased expression of GSR mRNA (PMID 22206623)
- Folic Acid inhibits the reaction [1,2-Dimethylhydrazine results in increased expression of GSS mRNA] (PMID 22206623)
- [Methionine deficiency co-treated with Choline deficiency co-treated with Folic Acid deficiency] results in decreased expression of GSTA4 mRNA (PMID 20938992)
- [Methionine co-treated with Choline co-treated with Folic Acid co-treated with Betaine co-treated with Vitamin B 12 co-treated with Zinc co-treated with Phenobarbital] results in increased expression of GSTA5 mRNA (PMID 33549593)
- [Methionine co-treated with Choline co-treated with Folic Acid co-treated with Betaine co-treated with Vitamin B 12 co-treated with Zinc] results in increased expression of GSTA5 mRNA (PMID 33549593)
- [1,2-Dimethylhydrazine co-treated with Folic Acid] results in decreased expression of GSTM1 mRNA (PMID 22206623)
- [1,2-Dimethylhydrazine co-treated with Folic Acid] results in decreased expression of GSTM2 mRNA (PMID 22206623)
- [Methionine co-treated with Choline co-treated with Folic Acid co-treated with Betaine co-treated with Vitamin B 12 co-treated with Zinc co-treated with Phenobarbital] results in increased expression of GSTM3 mRNA (PMID 33549593)
- [1,2-Dimethylhydrazine co-treated with Folic Acid] results in decreased expression of GSTM5 mRNA (PMID 22206623)
- [Methionine deficiency co-treated with Choline deficiency co-treated with Folic Acid deficiency] results in increased methylation of GSTM5 gene (PMID 20938992)
- [1,2-Dimethylhydrazine co-treated with Folic Acid] results in decreased expression of GSTO1 mRNA (PMID 22206623)
- [1,2-Dimethylhydrazine co-treated with Folic Acid] results in decreased expression of GSTP1 mRNA (PMID 22206623)
- Folic Acid inhibits the reaction [1,2-Dimethylhydrazine results in decreased expression of GSTT1 mRNA] (PMID 22206623)
- [1,2-Dimethylhydrazine co-treated with Folic Acid] results in decreased expression of GSTT2 mRNA (PMID 22206623)
- [1,2-Dimethylhydrazine co-treated with Folic Acid] results in decreased expression of GSTT3 mRNA (PMID 22206623)
- [1,2-Dimethylhydrazine co-treated with Folic Acid] results in increased expression of GTDC1 mRNA (PMID 22206623)
- [1,2-Dimethylhydrazine co-treated with Folic Acid] results in decreased expression of GTF2A2 mRNA (PMID 22206623)
- [1,2-Dimethylhydrazine co-treated with Folic Acid] results in decreased expression of GTF2B mRNA (PMID 22206623)
- [1,2-Dimethylhydrazine co-treated with Folic Acid] results in decreased expression of GTF2E1 mRNA (PMID 22206623)
- [1,2-Dimethylhydrazine co-treated with Folic Acid] results in decreased expression of GTF2H1 mRNA (PMID 22206623)
- [1,2-Dimethylhydrazine co-treated with Folic Acid] results in decreased expression of GTF2H3 mRNA (PMID 22206623)
- [1,2-Dimethylhydrazine co-treated with Folic Acid] results in decreased expression of GTF2H4 mRNA (PMID 22206623)
- [1,2-Dimethylhydrazine co-treated with Folic Acid] results in increased expression of GTF2H5 mRNA (PMID 22206623)
- [Methionine deficiency co-treated with Choline deficiency co-treated with Folic Acid deficiency] results in decreased methylation of GTF2H5 gene (PMID 20938992)
- [1,2-Dimethylhydrazine co-treated with Folic Acid] results in decreased expression of GTF2I mRNA (PMID 22206623)
- [1,2-Dimethylhydrazine co-treated with Folic Acid] results in decreased expression of GTF2IRD1 mRNA (PMID 22206623)
- Folic Acid inhibits the reaction [1,2-Dimethylhydrazine results in increased expression of GTF2IRD2 mRNA] (PMID 22206623)
- [1,2-Dimethylhydrazine co-treated with Folic Acid] results in decreased expression of GTF3A mRNA (PMID 22206623)
- [1,2-Dimethylhydrazine co-treated with Folic Acid] results in decreased expression of GTF3C1 mRNA (PMID 22206623)
- Folic Acid inhibits the reaction [1,2-Dimethylhydrazine results in increased expression of GTF3C2 mRNA] (PMID 22206623)
- [Methionine deficiency co-treated with Choline deficiency co-treated with Folic Acid deficiency] results in increased methylation of GTF3C2 gene (PMID 20938992)
- [1,2-Dimethylhydrazine co-treated with Folic Acid] results in decreased expression of GTF3C5 mRNA (PMID 22206623)
- [1,2-Dimethylhydrazine co-treated with Folic Acid] results in increased expression of GTF3C6 mRNA (PMID 22206623)
- [Methionine deficiency co-treated with Choline deficiency co-treated with Folic Acid deficiency] results in increased methylation of and results in decreased expression of GTPBP1 (PMID 20938992)
- [Methionine deficiency co-treated with Choline deficiency co-treated with Folic Acid deficiency] results in increased methylation of GTPBP1 gene (PMID 20938992)
- Folic Acid inhibits the reaction [1,2-Dimethylhydrazine results in increased expression of GTPBP3 mRNA] (PMID 22206623)
- [Methionine deficiency co-treated with Choline deficiency co-treated with Folic Acid deficiency] results in decreased methylation of and results in increased expression of GTPBP3 (PMID 20938992)
- [Methionine deficiency co-treated with Choline deficiency co-treated with Folic Acid deficiency] results in decreased methylation of GTPBP3 gene (PMID 20938992)
- [1,2-Dimethylhydrazine co-treated with Folic Acid] results in decreased expression of GUCA1B mRNA (PMID 22206623)
- [1,2-Dimethylhydrazine co-treated with Folic Acid] results in decreased expression of GUCA2A mRNA (PMID 22206623)
- [1,2-Dimethylhydrazine co-treated with Folic Acid] results in decreased expression of GUCA2B mRNA (PMID 22206623)
- [Methionine deficiency co-treated with Choline deficiency co-treated with Folic Acid deficiency] results in increased expression of GUCA2B mRNA (PMID 20938992)
- [1,2-Dimethylhydrazine co-treated with Folic Acid] results in increased expression of GUCD1 mRNA (PMID 22206623)
- [1,2-Dimethylhydrazine co-treated with Folic Acid] results in increased expression of GUCY1B1 mRNA (PMID 22206623)
- [1,2-Dimethylhydrazine co-treated with Folic Acid] results in increased expression of GUCY1B2 mRNA (PMID 22206623)
- [1,2-Dimethylhydrazine co-treated with Folic Acid] results in decreased expression of GUCY2C mRNA (PMID 22206623)
- Folic Acid inhibits the reaction [1,2-Dimethylhydrazine results in increased expression of GUK1 mRNA] (PMID 22206623)
- Folic Acid inhibits the reaction [1,2-Dimethylhydrazine results in decreased expression of GULP1 mRNA] (PMID 22206623)
- [1,2-Dimethylhydrazine co-treated with Folic Acid] results in decreased expression of GUSB mRNA (PMID 22206623)
- [Methionine deficiency co-treated with Choline deficiency co-treated with Folic Acid deficiency] results in increased expression of GUSB mRNA (PMID 20938992)
- [Methionine deficiency co-treated with Choline deficiency co-treated with Folic Acid deficiency] results in decreased methylation of GXYLT1 gene (PMID 20938992)
- [Methionine deficiency co-treated with Choline deficiency co-treated with Folic Acid deficiency] results in increased expression of GYG1 mRNA (PMID 20938992)
- [1,2-Dimethylhydrazine co-treated with Folic Acid] results in increased expression of GYPC mRNA (PMID 22206623)
- [Methionine deficiency co-treated with Choline deficiency co-treated with Folic Acid deficiency] results in decreased methylation of GYPC gene (PMID 20938992)
- [Methionine deficiency co-treated with Choline deficiency co-treated with Folic Acid deficiency] results in decreased expression of GZF1 mRNA (PMID 20938992)
- Folic Acid inhibits the reaction [1,2-Dimethylhydrazine results in increased expression of H13 mRNA] (PMID 22206623)
- [Methionine deficiency co-treated with Choline deficiency co-treated with Folic Acid deficiency] results in increased expression of H19 mRNA (PMID 20938992)
- [1,2-Dimethylhydrazine co-treated with Folic Acid] results in decreased expression of H1F2 mRNA (PMID 22206623)
- [Methionine deficiency co-treated with Choline deficiency co-treated with Folic Acid deficiency] results in decreased methylation of and results in increased expression of H1F3 (PMID 20938992)
- [Methionine deficiency co-treated with Choline deficiency co-treated with Folic Acid deficiency] results in decreased methylation of H1F3 gene (PMID 20938992)
- [Methionine deficiency co-treated with Choline deficiency co-treated with Folic Acid deficiency] results in increased expression of H1F3 mRNA (PMID 20938992)
- Folic Acid inhibits the reaction [1,2-Dimethylhydrazine results in increased expression of H2-AA mRNA] (PMID 22206623)
- [1,2-Dimethylhydrazine co-treated with Folic Acid] results in increased expression of H2-AB1 mRNA (PMID 22206623)
- [Methionine deficiency co-treated with Choline deficiency co-treated with Folic Acid deficiency] results in increased methylation of H2-AB1 gene (PMID 20938992)
- [Methionine deficiency co-treated with Choline deficiency co-treated with Folic Acid deficiency] results in increased expression of H2AC10 mRNA (PMID 20938992)
- [1,2-Dimethylhydrazine co-treated with Folic Acid] results in decreased expression of H2AC20 mRNA (PMID 22206623)
- [1,2-Dimethylhydrazine co-treated with Folic Acid] results in decreased expression of H2AC25 mRNA (PMID 22206623)
- [Doxorubicin co-treated with Folic Acid] results in increased expression of H2AC4 mRNA (PMID 28608983)
- [1,2-Dimethylhydrazine co-treated with Folic Acid] results in decreased expression of H2AJ mRNA (PMID 22206623)
- [1,2-Dimethylhydrazine co-treated with Folic Acid] results in decreased expression of H2AX mRNA (PMID 22206623)
- [Methionine deficiency co-treated with Choline deficiency co-treated with Folic Acid deficiency] results in increased phosphorylation of H2AX protein (PMID 20548288)
